Possible Homo sapiens genes, matched automatically to the figure's text: PINK1, PARL, AMBRA1

Caption: The canonical phosphatase and tensin homolog (PTEN)-induced kinase 1 (PINK1)/Parkin pathway. (A) In healthy mitochondria, PINK1 is constitutively imported via translocase of the outer membrane (TOM)/translocase of the inner membrane (TIM)23 complexes to the inner membrane (IMM), cleaved by two proteases (mitochondrial processing peptidase (MPP) and presenilin-associated rhomboid-like (PARL)) and retro-translocated to the cytosol, where it is degraded. (B) When ΔΨM is dissipated, Adenine nucleotide translocator ANT inhibits TIM23-mediated import of PINK1, which is not processed and accumulates on the outer membrane (OMM). Here, a supercomplex is formed, composed by TOM complex subunits and PINK1 homodimers, facilitating PINK1 autophosphorylation and activation. Once activated, PINK1 phosphorylates ubiquitinated substrates on the OMM and thus recruits and phosphorylates Parkin. Phosphorylated Parkin starts to ubiquitylate several proteins on the OMM, which are new substrates of PINK1 phosphorylation—a positive feedback loop is initiated, leading to the coating of damaged mitochondria with phospho-ubiquitin chain, red arrows. The MITOL mitochondrial E3 ubiquitin ligase, seems to be fundamental for the introduction of the initial ubiquitination. Phospho-ubiquitin chains are bound by two mitophagy adaptors, Nuclear domain 10 protein 52 (NDP52) and Optineurin, blue arrows. The two adaptors recruit autophagosomes via Microtubule-associated protein 1A/1B-light chain 3 (LC3) binding, allowing the engulfment of dysfunctional mitochondria. In parallel, PINK1 interacts with Beclin-1 and Parkin with Ambra1, further stimulating autophagosome formation, blue arrows.
Paper: PINK1/Parkin Mediated Mitophagy, Ca2+ Signalling, and ER–Mitochondria Contacts in Parkinson’s Disease. Lucia Barazzuol, et al. Int J Mol Sci. 2020 Mar;21(5):1772. PMC7084677, F1
Pathway figure: Canonical phosphatase and tensin homolog (PTEN)-induced kinase 1 (PINK1)/Parkin pathway
